# Adenylate cyclase type 2 (ADCY2, UniProt Q08462)

Organism: Homo sapiens
Cofactors: 2 Magnesium
EC: 4.6.1.1

## Reactions it takes part in
Adenylate cyclase type 2 + Guanine nucleotide-binding protein alpha => Adenylate cyclase bound to G(s) subunit alpha

## Function
This is a membrane-bound, calmodulin-insensitive adenylyl cyclase.